eIF3 complex (EIF3S6, EIF3S5, EIF3S4, EIF3S3, EIF3S6IP, EIF3S2, EIF3S9, EIF3S12, EIF3S10, EIF3S8, EIF3S1, EIF3S7)
Homo sapiens, CORUM

Functions: translational initiation
Purification: affinity chromatography technology; coimmunoprecipitation
Reference: PMID 14519125

Subunits (12):
- EIF3L (eukaryotic translation initiation factor 3 subunit L): Eukaryotic translation initiation factor 3 subunit L
- EIF3F (eukaryotic translation initiation factor 3 subunit F): Eukaryotic translation initiation factor 3 subunit F
- EIF3G (eukaryotic translation initiation factor 3 subunit G): Eukaryotic translation initiation factor 3 subunit G
- EIF3D (eukaryotic translation initiation factor 3 subunit D): Eukaryotic translation initiation factor 3 subunit D
- EIF3I (eukaryotic translation initiation factor 3 subunit I): Eukaryotic translation initiation factor 3 subunit I
- EIF3K (eukaryotic translation initiation factor 3 subunit K): Eukaryotic translation initiation factor 3 subunit K
- EIF3H (eukaryotic translation initiation factor 3 subunit H): Eukaryotic translation initiation factor 3 subunit H
- EIF3J (eukaryotic translation initiation factor 3 subunit J): Eukaryotic translation initiation factor 3 subunit J
- EIF3A (eukaryotic translation initiation factor 3 subunit A): Eukaryotic translation initiation factor 3 subunit A
- EIF3B (eukaryotic translation initiation factor 3 subunit B): Eukaryotic translation initiation factor 3 subunit B
- EIF3C (eukaryotic translation initiation factor 3 subunit C): Eukaryotic translation initiation factor 3 subunit C
- EIF3E (eukaryotic translation initiation factor 3 subunit E): Eukaryotic translation initiation factor 3 subunit E
